Uric Acid
Sus scrofa, Comparative Toxicogenomics Database, MeSH D014527

Effects on cell and tissue processes:
- Uric Acid inhibits the reaction [Cyclosporine results in increased protein modification process], in Kidney Tubules, Proximal, Cell Line (PMID 12695417)
- [Ammonia results in decreased urate metabolic process] which results in increased abundance of Uric Acid, in Serum (PMID 34389318)
